Ammonia + HCO3- <=> Carbamate + H2O
KEGG reaction R12185

[Equation]
Ammonia + HCO3- <=> Carbamate + H2O

[Compounds]
  H2O (C00001, H2O)
  Ammonia (C00014, NH3)
  HCO3- (C00288, HCO3)
  Carbamate (C01563, CH3NO2)

[Enzymes]
  carbamate kinase (EC 2.7.2.2)
  urease (EC 3.5.1.5)

[Comment]
  spontaneous
  the second step of the two-step reaction (see R00150, R01395+R12185, ec 2.7.2.2)
  the second step of the two-step reaction (see R13420, R13421+R12185, ec 3.5.1.5)
